NCOA7-AS1 (Homo sapiens): relations recorded in Comparative Toxicogenomics Database

NCOA7-AS1 is affected by sodium arsenite [PMID 34032870].